Glutamyl aminopeptidase (gene ENPEP, UniProt Q07075, HMDBP09432, locus 4q25); also called AP-A, Aminopeptidase A, CD249 antigen, Differentiation antigen gp160, EAP

Organism: Homo sapiens
Type: enzyme
EC: 3.4.11.7
Location: Membrane; Single-pass type II membrane protein
General function: Involved in proteolysis
Specific function: Appears to have a role in the catabolic pathway of the renin-angiotensin system. Probably plays a role in regulating growth and differentiation of early B-lineage cells
Domains: Peptidase_M1 (PF01433)

Associated metabolites
Calcium; Zinc; L-Glutamic acid (PMID 17139284, 17016423, 7448199, 11732752, 8568030)

Gene Ontology
Function: cation binding; metallopeptidase activity; peptidase activity, acting on l-amino acid peptides; peptidase activity; binding; hydrolase activity; transition metal ion binding; zinc ion binding; catalytic activity; metal ion binding; ion binding
Process: metabolic process; proteolysis; protein metabolic process; macromolecule metabolic process

References
PMID 19159218, PMID 15815621, PMID 15489334, PMID 16959974, PMID 16335952, PMID 8346219, PMID 8244382